Signaling pathway of EPSs under oxidative stress
The Role of Microbial Exopolysaccharides in Preventing and Treating Cardiovascular Diseases. Enrique A. Sanhueza-Carrera, et al. Microorganisms. 2025 Jul;13(7). PMC12299704, F2

Signaling pathway of EPSs under oxidative stress. After being absorbed through the intestinal epithelium, EPSs enter the cytosol and initiate protective intracellular responses. Oxidative stress leads to cellular damage, including lipid peroxidation, protein oxidation, and DNA damage. EPSs mitigate these effects by enhancing antioxidant defenses through two major mechanisms: (1) EPSs stimulate the enzymatic antioxidant system by promoting the activation of key antioxidant enzymes, such as superoxide dismutase (SOD), glutathione (GSH), and catalase (CAT), and genes regulated by AMP-activated protein kinase (AMPK), thereby reducing ROS levels and protecting against oxidative injury. (2) EPSs activate the non-enzymatic antioxidant pathway by modulating the nuclear factor erythroid 2 (Nrf2)-related signaling cascade. Under normal conditions, Nrf2 is bound in the cytoplasm by its repressor KEAP1, which facilitates its ubiquitination and degradation through the Cullin 3 (CUL3)/RBX1 E3 ligase complex. Upon stimulation by EPSs, the interaction between Nrf2 and KEAP1 is disrupted, leading to the release and stabilization of Nrf2. The released Nrf2 is translocated to the cell nucleus, where it heterodimerizes with small Maf proteins (sMaf) and binds to antioxidant response elements (AREs) in the promoter regions of target genes, inducing the expression of cytoprotective and detoxifying genes that are involved in maintaining redox homeostasis

Automatic matches of the figure's words to Homo sapiens gene names (unchecked): CUL3, RBX1, KEAP1, CAT
